Pathway figure: Cascading effects of stressors and inflammatory immune system activation: implications for major depressive disorder
Paper: Cascading effects of stressors and inflammatory immune system activation: implications for major depressive disorder. Hymie Anisman. J Psychiatry Neurosci. 2009 Jan;34(1):4-20. PMC2612083, F1
Candidate Homo sapiens genes, from OCR of the figure and alias matching: GRP, NMB, CRH, AVP, CORT, BDNF, TNF

Caption: Fig. 1: Working model showing potential routes by which stressors and cytokines could influence depressive state. Stressors and cytokines may promote several common neurochemical changes, and it is suggested that they may act synergistically in affecting some neurochemical processes. Moreover, stressors and cytokines may result in the sensitization of neurochemical processes, resulting in exaggerated responses to subsequent challenges. Both cytokines and stressors, as depicted in the figure, increase the release of corticotropin-releasing hormones (CRH) in hypothalamic and extrahypothalamic sites, although, in the case of stressors, this outcome may involve activation of bombesin-like peptides (neuromedin B and gastrin-releasing peptide). In addition to activating hypothalamic–pituitary–adrenal function, corticotropin-releasing hormones may influence serotonin (5-HT) processes, and γ-aminobutyric acid receptor A (GABAA) activity may act as a mediator in this regard. The 5-HT variations (as well as those of other amines) may influence depression directly or may do so through other processes. In this regard, an alternative, although not necessarily mutually exclusive, pathway involves cytokine/stress activation of either nuclear factor-κB (NFκB), mitogen-activated protein (MAP) kinases or janus kinase / signal transducer and transcription (JAK-STAT) activator pathway signalling. These would influence oxidative or apoptotic mechanisms, leading to altered growth factor expression (e.g., brain-derived neurotrophic factor [BDNF]), again favouring impaired neuroplastic processes and culminating in major depression. ACTH = adrenocorticotropic hormone; AVP = arginine vasopressin; CORT = cortisol; DA = dopamine; GRP = gastrin-releasing peptide; IL = interleukin; NE = norepinephrin; NMB = neuromedin B; TNF = tumour necrosis factor. Reprinted from Anisman et al. Neurotransmitter, peptide and cytokine processes in relation to depressive disorder: comorbidity between depression and neurodegenerative disorders. Prog Neurobiol 2008;85:1-74, with permission from Elsevier.
